Operon: hinT-ycfL-lpoB-thiK-nagZ-ycfP
Species: Escherichia coli K-12 MG1655
Database: RegulonDB 14.5
Location: 1161885-1165685, forward strand
Promoter sequences: the transcription start is the capital letter

Genes in order:
1. hinT (b1103): purine nucleoside phosphoramidase
2. ycfL (b1104): DUF1425 domain-containing protein YcfL
3. lpoB (b1105): outer membrane lipoprotein - activator of MrcB activity
4. thiK (b1106): thiamine kinase
5. nagZ (b1107): β-N-acetylglucosaminidase
6. ycfP (b1108): PF05728 family protein YcfP

Transcription units:
- hinT, ycfL, lpoB, thiK, nagZ, ycfP. Weak evidence.
